Lipopolysaccharide core heptose(I) kinase rfaP (rfaP, b3630, UniProt P25741)

Organism: Escherichia coli K-12 MG1655
EC: 2.7.1.235
General function: Involved in transferase activity, transferring phosphorus-containing groups
Specific function: Catalyzes the phosphorylation of heptose(I) of the outer membrane lipopolysaccharide core

Pathways
Lipopolysaccharide biosynthesis (ec00540); Lipopolysaccharide biosynthesis (PW000831); lipopolysaccharide biosynthesis II (PW001905); lipopolysaccharide biosynthesis III (PW002059)

Reactions
Adenosine triphosphate + heptosyl-heptosyl-kdo2-lipidA => ADP + Hydrogen ion + Phospho-heptosyl-heptosyl-kdo2-lipidA

Metabolites
Adenosine triphosphate; ADP; glucosyl-(heptosyl)2-Kdo2-lipid A; glucosyl-(heptosyl)2-Kdo2-lipid A-phosphate; Glucosyl-heptosyl2-KDO2-lipid A; Glucosyl-heptosyl2-KDO2-lipid A-phosphate; Hydrogen ion; Phospho-heptosyl-heptosyl-kdo2-lipidA

Gene Ontology
Component: cell part; membrane
Function: adenyl nucleotide binding; adenyl ribonucleotide binding; ATP binding; binding; catalytic activity; nucleoside binding; phosphotransferase activity, alcohol group as acceptor; purine nucleoside binding; transferase activity; transferase activity, transferring phosphorus-containing groups
Process: lipid biosynthetic process; lipid metabolic process; lipopolysaccharide biosynthetic process; metabolic process; primary metabolic process

References
PMID 9278503, PMID 16738553, PMID 1732225, PMID 8041620